Ctsd: innate immunity interactions
Curated in InnateDB. Organism: Mus musculus.

- Irf8 interacts with Ctsd (physical association; Ctsd dna). chromatin immunoprecipitation array, macrophage, ascites, PMID 21731497